MNXR181962: aldehyde dehydrogenase [NAD(P)+]

Reaction: NADH (MNXM10) + pyruvate (MNXM23) = (S)-lactaldehyde (MNXM732880) + NAD(+) (MNXM8) + H2O (WATER)
Not balanced or not checked.
Compounds:
- NADH (MNXM10; chebi:57945), C21H27N7O14P2, charge -2, SMILES NC(=O)C1=CN([C@@H]2O[C@H](COP(=O)([O-])OP(=O)([O-])OC[C@H]3O[C@@H](N4C=NC5=C4N=CN=C5N)[C@H](O)[C@@H]3O)[C@@H](O)[C@H]2O)C=CC1
- pyruvate (MNXM23; chebi:15361), C3H3O3, charge -1, SMILES CC(=O)C(=O)[O-]
- (S)-lactaldehyde (MNXM732880; chebi:18041), C3H6O2, charge 0, SMILES C[C@H](O)C=O
- NAD(+) (MNXM8; chebi:57540), C21H26N7O14P2, charge -1, SMILES NC(=O)C1=CC=C[N+]([C@@H]2O[C@H](COP(=O)([O-])OP(=O)([O-])OC[C@H]3O[C@@H](N4C=NC5=C4N=CN=C5N)[C@H](O)[C@@H]3O)[C@@H](O)[C@H]2O)=C1
- H2O (WATER; mnx:WATER), H2O, charge 0, SMILES [H]O[H]
EC numbers: 1.2.1.5 (aldehyde dehydrogenase [NAD(P)(+)])

The same reaction in each source database:
- ModelSEED rxn36654 (aldehyde dehydrogenase [NAD(P)+]; ALDEHYDE-DEHYDROGENASE-NADORNOP+-RXN.c.metaexp.LACTALD_NAD_NADH_PYRUVATE; ALDH; aldehyde:NAD(P)+ oxidoreductase): H2O + NAD + L-Lactaldehyde = NADH + Pyruvate + 4 H+
